RPA2 (replication protein A2, 32kDa)
Signalling relations curated in SPIKE. Organism: Homo sapiens.

- Member of: BLM complex (complex); DNA Replication Factor A (complex); RPA (complex)
- Upstream: ATR activates (+) RPA2 by phosphorylation [Auclair 2009, PMID 19440044]
- Upstream: CDK2 regulates (effect not stated) RPA2 by phosphorylation [Johnson 2010, PMID 20932174]
- Upstream: CDK1 regulates (effect not stated) RPA2 by phosphorylation [Johnson 2010, PMID 20932174]
- Upstream: ATM regulates (effect not stated) RPA2 by phosphorylation. Thr21 [Block 2004, PMID 14872059]
- Upstream: PP4-(II) activates (+) RPA2 by dephosphorylation [Lee 2010, PMID 20154705]
- Upstream: E2F1 activates (+) RPA2 by transcription regulation [Kalma Y 2001, PMID 11313881]
- Interacts with: RB1CC1 (IP) [PMID 20562859]; TUBB2A (IP) [PMID 16169070]; TLE1 (IP) [PMID 16169070]; GOLM1 (IP) [PMID 16169070]; GAPDH (IP) [PMID 16169070, 16713569]; STAT3 (IP) [PMID 16189514]; CCR5 (Y2H) [PMID 17145710]; RMI1 (Y2H) [PMID 17145710]; ORC2 (IP) [PMID 16189514]; MEN1 (IP) [PMID 16189514, 16997566]; UTP14A (IP) [PMID 16169070]; ACP5 (IP) [PMID 16169070]; CRMP1 (IP) [PMID 16169070]; UNG (IP) [PMID 10872450, 16189514]; COPS6 (IP) [PMID 16169070]; XPA (IP) [PMID 11081631]; RPLP1 (IP) [PMID 16169070]; MED31 (IP) [PMID 16169070]; BLM (Y2H) [PMID 17145710]; RIF1 (Y2H) [PMID 17145710]; SMARCAL1 (IP) [PMID 19793862]; RRP1 (Y2H) [PMID 16169070]; PAG1 (IP) [PMID 17525332]; CEP126 (Y2H) [PMID 16169070, 17145710]; TUBB4B (Y2H) [PMID 16169070]
- Interacts with: MCM2 (IP) [PMID 16189514]; RPA3 (IP) [PMID 15965237, 16189514]; HERPUD1 (IP) [PMID 16169070, 16713569]; LRIF1 (Y2H) [PMID 16169070]; EEF1A1 (IP) [PMID 16169070]; RPA1 (Y2H) [PMID 15965237, 17145710]; UNC119 (IP) [PMID 16169070]